Text mining of the figure suggests these Homo sapiens genes: TRAF2, TRAF5, STAT3
Text mining of the figure suggests these Mus musculus genes: Traf2, Traf5, Stat3

Caption: The IL-6 receptor signaling pathway that is regulated by TRAF2 and TRAF5. (A,B) Upon interaction of IL-6 with the IL-6R, the complex of IL-6 and IL-6R next binds to the IL-6 receptor common chain gp130, which leads to dimerization of gp130. Janus kinase (JAK) is constitutively bound to the intracellular domains of gp130, and thus this event brings JAKs into close proximity, inducing transphosphorylation of each JAK on a tyrosine residue, indicated in red circle, that stimulates kinase activity of JAKs. The activated JAKs then phosphorylate the cytoplasmic tail of gp130 on specific tyrosine residues, generating binding sites for signal transducer and activator of transcription (STAT) including STAT3. Recruitment of a STAT3 to the phosphorylated gp130 brings the STAT3 close to the activated JAK, which then the activated JAK phosphorylates a tyrosine residue of the STAT3. Phosphorylated STAT3 molecules form a dimer, and STAT3 dimers translocate to the nucleus, then induce the gene transcription involved in TH17 differentiation, including RAR-related orphan receptor-γt (RORγt) and IL-17. TRAF2 and TRAF5 constitutively bind to a cytoplasmic region of the gp130, which includes an amino acid sequence 774VFSRSESTQPLLDSEERPEDLQLVD798 and locates between first two out of four distal phosphorylated tyrosine motifs in gp130, Y765, Y812, Y904, and Y914, that are recognized by STAT3. For this reason, JAK interactions are interrupted by the presence of TRAF2 and/or TRAF5, and this event causes a weaker interaction/activation of JAKs and subsequent attenuated responses in the IL-6 receptor signaling pathway (A). On the other hand, in the absence of TRAF2 and/or TRAF5, a stronger association of JAKs facilitates an augmented JAK activation that leads to the enhanced STAT3 responses in the IL-6 receptor signaling pathway (B).
Paper: Regulation of Interleukin-6 Receptor Signaling by TNF Receptor-Associated Factor 2 and 5 During Differentiation of Inflammatory CD4+ T Cells. Hiroyuki Nagashima, et al. Front Immunol. 2018;9:1986. PMC6126464, F2
Pathway figure: The IL-6 receptor signaling pathway that is regulated by TRAF2 and TRAF5
